MNXR203883: reaction in the MetaNetX namespace

Reaction: D-glucuronate (MNXM1105765) + 1-hydroxymidazolam (MNXM152046) + H(+) (MNXM1) = 1'-OH-midazolam-glucuronide (MNXM744407) + H2O (WATER)
Mass and charge balanced.

The same reaction in each source database:
- VMH 1HMDGLUC_GLCAASE: Water + 1-OH-midazolam-glucuronide => D-glucuronate + 1-OH-midazolam
- VMH 1HMDGLUC_GLCAASEe: Water + 1-OH-midazolam-glucuronide => D-glucuronate + 1-OH-midazolam
- VMH 1HMDGLUC_GLCAASEepp: Water + 1-OH-midazolam-glucuronide => D-glucuronate + 1-OH-midazolam
